MNXR197003: reaction in the MetaNetX namespace

Reaction: 2,4,6-trioxohexanoate + H2O = acetylpyruvate + H(+) + formate
Mass and charge balanced.
Compounds:
- 2,4,6-trioxohexanoate (MNXM1368564; metacycM:CPD-18974), C6H5O5, charge -1, SMILES O=CCC(=O)CC(=O)C(=O)[O-]
- H2O (WATER; mnx:WATER), H2O, charge 0, SMILES [H]O[H]
- acetylpyruvate (MNXM1369321; chebi:15360), C5H5O4, charge -1, SMILES CC(=O)CC(=O)C(=O)[O-]
- H(+) (MNXM1; mnx:PROTON), H, charge 1, SMILES [H+]
- formate (MNXM39; chebi:15740), CHO2, charge -1, SMILES [H]C(=O)[O-]
EC numbers: 3.7.1.M3

The same reaction in each source database:
- MetaCyc RXN-17561: 2,4,6-trioxohexanoate + H2O => acetylpyruvate + formate + H+
